IMP biosynthesis via de novo pathway in Nocardioides sp. (strain ATCC BAA-499 / JS614)

Class: Purine metabolism

Sub-pathway: 5-amino-1-(5-phospho-D-ribosyl)imidazole from N(2)-formyl-N(1)-(5-phospho-D-ribosyl)glycinamide
Step 1 of 2: Phosphoribosylformylglycinamidine synthase subunit PurL, gene purL (Noca_4326), UniProt A1SPT8, EC 6.3.5.3
  N(2)-formyl-N(1)-(5-phospho-beta-D-ribosyl)glycinamide + L-glutamine + ATP + H2O = 2-formamido-N(1)-(5-O-phospho-beta-D-ribosyl)acetamidine + L-glutamate + ADP + phosphate + H(+) [RHEA:17129]
  Location: Cytoplasm
  Evidence for the pathway: by sequence model

Sub-pathway: 5-formamido-1-(5-phospho-D-ribosyl)imidazole-4-carboxamide from 5-amino-1-(5-phospho-D-ribosyl)imidazole-4-carboxamide (10-formyl THF route)
Step 1 of 1: Bifunctional purine biosynthesis protein PurH, gene purH (Noca_3583), UniProt A1SMP8, EC 2.1.2.3, 3.5.4.10
  (6R)-10-formyltetrahydrofolate + 5-amino-1-(5-phospho-beta-D-ribosyl)imidazole-4-carboxamide = 5-formamido-1-(5-phospho-D-ribosyl)imidazole-4-carboxamide + (6S)-5,6,7,8-tetrahydrofolate [RHEA:22192]
  IMP + H2O = 5-formamido-1-(5-phospho-D-ribosyl)imidazole-4-carboxamide [RHEA:18445]
  Evidence for the pathway: by sequence model

Sub-pathway: IMP from 5-formamido-1-(5-phospho-D-ribosyl)imidazole-4-carboxamide
Step 1 of 1: Bifunctional purine biosynthesis protein PurH, gene purH (Noca_3583), UniProt A1SMP8, EC 2.1.2.3, 3.5.4.10
  (6R)-10-formyltetrahydrofolate + 5-amino-1-(5-phospho-beta-D-ribosyl)imidazole-4-carboxamide = 5-formamido-1-(5-phospho-D-ribosyl)imidazole-4-carboxamide + (6S)-5,6,7,8-tetrahydrofolate [RHEA:22192]
  IMP + H2O = 5-formamido-1-(5-phospho-D-ribosyl)imidazole-4-carboxamide [RHEA:18445]
  Evidence for the pathway: by sequence model
